Synthesis of acylcarnitines (part 3 of 3)
Homo sapiens pathway, WikiPathways WP5423
Classified as: lipid metabolic pathway; eicosanoid metabolic pathway; inborn error of metabolism pathway; inherited metabolic disorder; fatty acid metabolic pathway; ketone bodies metabolic pathway; fatty acid degradation pathway; classic metabolic pathway; amino acid degradation pathway

499. CAR 13:1(2E);4Me,8Me,12Me <=> CoA 13:1(2E);4Me,8Me,12Me (UniProtKB: P23786; Carnitine palmitoyltransferase 2 EC 2.3.1.21; UniprotKB: Q92523; Carnitine palmitoyltransferase 1B EC 2.3.1.21; UniProtKB: P50416; Carnitine palmitoyltransferase 1A EC 2.3.1.21; UniProtKB: Q9UKG9; Carnitine O-octanoyltransferase EC 2.3.1.137; PMID 10486279, 9063439, 28916721)
500. 3-Hydroxybutyric acid is converted to Acetoacetic acid
501. CAR 9:1(2E) <=> CoA 9:1(2E) (UniProtKB: P23786; Carnitine palmitoyltransferase 2 EC 2.3.1.21; UniprotKB: Q92523; Carnitine palmitoyltransferase 1B EC 2.3.1.21; UniProtKB: P50416; Carnitine palmitoyltransferase 1A EC 2.3.1.21; UniProtKB: Q9UKG9; Carnitine O-octanoyltransferase EC 2.3.1.137; UniProtKB: P43155; Carnitine acetyltransferase EC 2.3.1.7; PMID 10486279, 9063439, 28916721)
502. CAR 11:1(2E),2Me,6Me,10Me <=> CoA 11:1(2E),2Me,6Me,10Me (UniProtKB: P23786; Carnitine palmitoyltransferase 2 EC 2.3.1.21; UniprotKB: Q92523; Carnitine palmitoyltransferase 1B EC 2.3.1.21; UniProtKB: P50416; Carnitine palmitoyltransferase 1A EC 2.3.1.21; UniProtKB: Q9UKG9; Carnitine O-octanoyltransferase EC 2.3.1.137; PMID 10486279, 9063439, 28916721)
503. CAR 7:1(2E) <=> CoA 7:1(2E) (UniprotKB: Q92523; Carnitine palmitoyltransferase 1B EC 2.3.1.21; UniProtKB: P50416; Carnitine palmitoyltransferase 1A EC 2.3.1.21; UniProtKB: Q9UKG9; Carnitine O-octanoyltransferase EC 2.3.1.137; UniProtKB: P43155; Carnitine acetyltransferase EC 2.3.1.7; PMID 10486279, 9063439)
504. CAR 2:0;2COOH <=> CoA 2:0;2COOH (UniProtKB: P43155; Carnitine acetyltransferase EC 2.3.1.7; UniProtKB: P43155; Carnitine acetyltransferase EC 2.3.1.7)
505. CAR 9:1(2E);4Me,8Me <=> CoA 9:1(2E);4Me,8Me (UniProtKB: P23786; Carnitine palmitoyltransferase 2 EC 2.3.1.21; UniprotKB: Q92523; Carnitine palmitoyltransferase 1B EC 2.3.1.21; UniProtKB: P50416; Carnitine palmitoyltransferase 1A EC 2.3.1.21; UniProtKB: Q9UKG9; Carnitine O-octanoyltransferase EC 2.3.1.137; UniProtKB: P43155; Carnitine acetyltransferase EC 2.3.1.7; PMID 10486279, 9063439, 28916721)
506. CAR 5:1(2E) <=> CoA 5:1(2E) (UniProtKB: Q9UKG9; Carnitine O-octanoyltransferase EC 2.3.1.137; UniProtKB: P43155; Carnitine acetyltransferase EC 2.3.1.7; PMID 10486279)
507. CoA 2:0 <=> CAR 2:0 (UniProtKB: P43155; Carnitine acetyltransferase EC 2.3.1.7)

Also drawn, without a connecting line: Biologically important acylcarnitine with database ID; Acylcarnitine with database ID; Acylcarnitine without database ID; Metabolite with database ID; Metabolite without database ID; Single-step reaction; Multiple-step reaction; Carnitine acetyltransferase reaction (CAR 18:4(2E,9Z,12Z,15Z), CAR 22:6(4Z,7Z,10Z,13Z,16Z,19Z), CAR 2:0, Cholesterol, (25S)-THC-CoA); Straight even-chain fatty acids; Straight odd-chain fatty acids; Branched chain lipids

Small molecules: CAR 2:0 (LIPID MAPS LMFA07070050), Stearic acid FA 18:0 (LIPID MAPS LMFA01010018), CoA 16:0 (LIPID MAPS LMFA07050360), CAR 18:0 (LIPID MAPS LMFA07070008), CAR 16:0 (LIPID MAPS LMFA07070004), CAR 18:0;3OH[S] (LIPID MAPS LMFA07070043), CoA 18:0;3oxo (LIPID MAPS LMFA07050248), CoA 18:0 (LIPID MAPS LMFA07050369), CoA 18:1(2E) (LIPID MAPS LMFA07050385), CoA 18:0;3OH[S] (LIPID MAPS LMFA07050159), CoA 2:0 (LIPID MAPS LMFA07050281), CAR 18:1(2E) (HMDB0094687), CoA 16:0;3OH[S] (LIPID MAPS LMFA07050161), CoA 16:0;3oxo (LIPID MAPS LMFA07050250), CAR 16:0;3OH[S] (LIPID MAPS LMFA07070131), CAR 16:1(2E) (LIPID MAPS LMFA07070109), CoA 16:1(2E) (LIPID MAPS LMFA07050144), CoA 12:0 (LIPID MAPS LMFA07050340), CoA 14:1(2E) (LIPID MAPS LMFA07050396), CoA 14:0;3OH[S] (LIPID MAPS LMFA07050257), CoA 14:0 (LIPID MAPS LMFA07050352), CAR 14:0 (LIPID MAPS LMFA07070102), CAR 14:1(2E) (HMDB0013329), CAR 14:0;3OH[S] (LIPID MAPS LMFA07070045), Palmitic acid FA 16:0 (LIPID MAPS LMFA01010001), Myristic acid FA 14:0 (LIPID MAPS LMFA01010014), CoA 14:0;3oxo (LIPID MAPS LMFA07050256), CoA 10:0 (LIPID MAPS LMFA07050313), CoA 12:1(2E) (LIPID MAPS LMFA07050176), CoA 12:0;3OH[S] (LIPID MAPS LMFA07050158), CAR 12:0 (LIPID MAPS LMFA07070062), CAR 12:1(2E) (HMDB0013326), CAR 12:0;3OH[S] (LIPID MAPS LMFA07070039), FA 12:0 (LIPID MAPS LMFA01010012), CoA 12:0;3oxo (LIPID MAPS LMFA07050013), CoA 8:0 (LIPID MAPS LMFA07050355), CoA 10:1(2E) (LIPID MAPS LMFA07050391), CoA 10:0;3OH[S] (LIPID MAPS LMFA07050403), CAR 10:0 (LIPID MAPS LMFA07070006), CAR 10:1(2E) (LIPID MAPS LMFA07070134), CAR 10:0;3OH[S] (LIPID MAPS LMFA07070132), FA 10:0 (LIPID MAPS LMFA01010010), CoA 10:0;3oxo (LIPID MAPS LMFA07050239), CoA 6:0 (LIPID MAPS LMFA07050328), CoA 8:1(2E) (LIPID MAPS LMFA07050394), CoA 8:0;3OH[S] (LIPID MAPS LMFA07050160), CAR 8:0 (LIPID MAPS LMFA07070095), CAR 8:1(2E) (LIPID MAPS LMFA07070035), CAR 8:0;3OH[S] (LIPID MAPS LMFA07070133), FA 8:0 (LIPID MAPS LMFA01010008), CoA 8:0;3oxo (LIPID MAPS LMFA07050249), CoA 4:0 (LIPID MAPS LMFA07050292), CoA 6:1(2E) (LIPID MAPS LMFA07050393), CoA 6:0;3OH[S] (LIPID MAPS LMFA07050156), CAR 6:0 (LIPID MAPS LMFA07070001), CAR 6:1(2E) (LIPID MAPS LMFA07070031), CAR 6:0;3OH[S] (LIPID MAPS LMFA07070072), FA 6:0 (LIPID MAPS LMFA01010006), CoA 6:0;3oxo (LIPID MAPS LMFA07050242), CoA 4:1(2E) (LIPID MAPS LMFA07050307), CoA 4:0;3OH[S] (LIPID MAPS LMFA07050153), CAR 4:0 (LIPID MAPS LMFA07070003), CAR 4:1(2E) (LIPID MAPS LMFA07070053), CAR 4:0;3OH[S] (LIPID MAPS LMFA07070037), FA 4:0 (LIPID MAPS LMFA01010004), CoA 4:0;3oxo (LIPID MAPS LMFA07050030), Oleic acid FA 18:1(9Z) (LIPID MAPS LMFA01030002), CoA 16:1(7Z) (LIPID MAPS LMFA07050417), CAR 18:1(9Z) (LIPID MAPS LMFA07070096), CAR 16:1(7Z) (LIPID MAPS LMFA07070126), CAR 18:1(9Z);3OH[S] (LIPID MAPS LMFA07070025), CoA 18:1(9Z);3oxo (LIPID MAPS LMFA07050416), CoA 18:1(9Z) (LIPID MAPS LMFA07050356), CoA 18:2(2E,9Z) (LIPID MAPS LMFA07050414), CoA 18:1(9Z);3OH[S] (LIPID MAPS LMFA07050415),
CAR 18:2(2E,9Z) (LIPID MAPS LMFA07070125), CoA 16:1(7Z);3OH[S] (LIPID MAPS LMFA07050419), CoA 16:1(7Z);3oxo (LIPID MAPS LMFA07050420), CAR 16:1(7Z);3OH[S] (LIPID MAPS LMFA07070128), CAR 16:2(2E,7Z) (LIPID MAPS LMFA07070127), CoA 16:2(2E,7Z) (LIPID MAPS LMFA07050418), CoA 12:1(3Z) (LIPID MAPS LMFA07050302), CoA 14:2(2E,5Z) (LIPID MAPS LMFA07050421), CoA 14:1(5Z);3OH[S] (LIPID MAPS LMFA07050422), CoA 14:1(5Z) (LIPID MAPS LMFA07050305), CAR 14:1(5Z) (LIPID MAPS LMFA07070057), CAR 14:2(2E,5Z) (LIPID MAPS LMFA07070130), CAR 14:1(5Z);3OH[S] (LIPID MAPS LMFA07070129), CoA 14:1(5Z);3oxo (LIPID MAPS LMFA07050423), CoA 18:2 (9Z,12Z) (LIPID MAPS LMFA07050343), CoA 16:2(7Z,10Z) (LIPID MAPS LMFA07050406), CoA 18:3 (2E,9Z,12Z) (LIPID MAPS LMFA07050404), CoA 18:2(9Z,12Z);3OH[S] (LIPID MAPS LMFA07050405), CAR 18:2(9Z,12Z) (LIPID MAPS LMFA07070092), CAR 18:3 (2E,9Z,12Z), CAR 18:2(9Z,12Z);3OH[S] (LIPID MAPS LMFA07070042), Linoleic acid FA 18:2(9Z,12Z) (LIPID MAPS LMFA01030120), CoA 18:2(9Z,12Z);3oxo (LIPID MAPS LMFA07050136), CoA 14:2(5Z,8Z) (LIPID MAPS LMFA07050296), CoA 16:3(2E,7Z,10Z) (LIPID MAPS LMFA07050429), CoA 16:2(7Z,10Z);3OH[S] (LIPID MAPS LMFA07050439), CAR 16:2(7Z,10Z) (LIPID MAPS LMFA07070021), CAR 16:3(2E,7Z,10Z), CAR 16:2(7Z,10Z);3OH[S], CoA 16:2(7Z,10Z);3oxo (LIPID MAPS LMFA07050440), CoA 12:2(3Z,6Z) (LIPID MAPS LMFA07050295), CoA 14:3(2E,5Z,8Z) (LIPID MAPS LMFA07050468), CoA 14:2(5Z,8Z);3OH[S] (LIPID MAPS LMFA07050469), CAR 14:2(5Z,8Z) (LIPID MAPS LMFA07070020), CAR 14:3(2E,5Z,8Z), CAR 14:2(5Z,8Z);3OH[S] (LIPID MAPS LMFA07070019), CoA 14:2(5Z,8Z);3oxo (LIPID MAPS LMFA07050470), CoA 10:1(4Z) (LIPID MAPS LMFA07050301), CoA 12:2(2E,6Z) (LIPID MAPS LMFA07050111), CoA 12:1(6Z);3OH[S] (LIPID MAPS LMFA07050471), CAR 12:2(3Z,6Z), CAR 12:2(2E,6Z), CAR 12:1(6Z);3OH[S], CoA 12:1(6Z);3oxo (LIPID MAPS LMFA07050472), CoA 10:2(2E,4Z) (LIPID MAPS LMFA07050110), CoA 10:1(3E) (LIPID MAPS LMFA07050386), CAR 10:1(4Z) (LIPID MAPS LMFA07070017), CAR 10:2(2E,4Z) (LIPID MAPS LMFA07070015), CAR 10:1(3E), CoA 16:1(9Z) (LIPID MAPS LMFA07050359), CoA 14:1(7Z) (LIPID MAPS LMFA07050476), CoA 16:2(2E,9Z) (LIPID MAPS LMFA07050473), CoA 16:1(9Z);3OH[S] (LIPID MAPS LMFA07050474), CAR 16:1(9Z) (LIPID MAPS LMFA07070097), CAR 16:2(2E,9Z) (LIPID MAPS LMFA07070122), CAR 16:1(9Z);3OH[S] (LIPID MAPS LMFA07070044), CoA 16:1(9Z);3oxo (LIPID MAPS LMFA07050475), CoA 12:1(5Z) (LIPID MAPS LMFA07050480), CoA 14:2(2E,7Z) (LIPID MAPS LMFA07050477), CoA 14:1(7Z);3OH[S] (LIPID MAPS LMFA07050478), CAR 14:1(7Z) (LIPID MAPS LMFA07070114), CAR 14:2(2E,7Z) (LIPID MAPS LMFA07070123), CAR 14:1(7Z);3OH[S] (LIPID MAPS LMFA07070120), CoA 14:1(7Z);3oxo (LIPID MAPS LMFA07050479), CoA 10:1(3Z) (LIPID MAPS LMFA07050483), CoA 12:2(2E,5Z) (LIPID MAPS LMFA07050375), CoA 12:1(5Z);3OH[S] (LIPID MAPS LMFA07050481), CAR 12:1(5Z) (LIPID MAPS LMFA07070115), CAR 12:2(2E,5Z) (LIPID MAPS LMFA07070124), CAR 12:1(5Z);3OH[S] (LIPID MAPS LMFA07070121), CoA 12:1(5Z);3oxo (LIPID MAPS LMFA07050482),
CAR 10:1(3Z) (LIPID MAPS LMFA07070116), Palmitoleic acid FA 16:1(9Z) (LIPID MAPS LMFA01030056), CoA 15:0;15COOH, CAR 17:0;17COOH (LIPID MAPS LMFA07070085), CAR 15:0;15COOH (LIPID MAPS LMFA07070007), CAR 17:0;3OH[S];17COOH, CoA 17:0;3oxo;17COOH, CoA 17:0;17COOH, CoA 17:1(2E);17COOH, CoA 17:0;3OH[S];17COOH, CAR 17:1(2E);17COOH, CoA 15:0;3OH[S];15COOH, CoA 15:0;3oxo;15COOH, CAR 15:0;3OH[S];15COOH, CAR 15:1(2E);15COOH, CoA 15:1(2E);15COOH, CoA 11:0;11COOH, CoA 13:1(2E);13COOH, CoA 13:0;3OH[S];13COOH, CoA 13:0;13COOH, CAR 13:0;13COOH (LIPID MAPS LMFA07070084), CAR 13:1(2E);13COOH, CAR 13:0;3OH[S];13COOH, CoA 13:0;3oxo;13COOH, CoA 9:0;9COOH, CoA 11:1(2E);11COOH, CoA 11:0;3OH[S];11COOH, CAR 11:0;11COOH (LIPID MAPS LMFA07070083), CAR 11:1(2E);11COOH, CAR 11:0;3OH[S];11COOH, CoA 11:0;3oxo;11COOH, CoA 7:0;7COOH, CoA 9:1(2E);9COOH, CoA 9:0;3OH[S];9COOH, CAR 9:0;9COOH (LIPID MAPS LMFA07070100), CAR 9:1(2E);9COOH, CAR 9:0;3OH[S];9COOH, CoA 9:0;3oxo;9COOH, CoA 5:0;5COOH, CoA 7:1(2E);7COOH, CoA 7:0;3OH[S];7COOH, CAR 7:0;7COOH, CAR 7:1(2E);7COOH, CAR 7:0;3OH[S];7COOH, CoA 7:0;3oxo;7COOH, CoA 3:0;3COOH (LIPID MAPS LMFA07050370), CoA 5:1(2E);5COOH, CoA 5:0;3OH[S];5COOH, CAR 5:0;5COOH (LIPID MAPS LMFA07070087), CAR 5:1(2E);5COOH (LIPID MAPS LMFA07070013), CAR 5:0;3OH[S];5COOH, CoA 5:0;3oxo;5COOH, CAR 3:0;3COOH (LIPID MAPS LMFA07070101), FA 17:0;17COOH (LIPID MAPS LMFA01170029), FA 15:0;15COOH (LIPID MAPS LMFA01170022), FA 13:0;13COOH (LIPID MAPS LMFA01170018), FA 11:0;11COOH (LIPID MAPS LMFA01170009), FA 9:0;9COOH (LIPID MAPS LMFA01170006), FA 7:0;7COOH (LIPID MAPS LMFA01170001), FA 5:0;5COOH (LIPID MAPS LMFA01170048), FA 18:0;18OH (LIPID MAPS LMFA02000136), FA 16:0;16OH (LIPID MAPS LMFA01050051), FA 14:0;14OH (LIPID MAPS LMFA01050044), FA 12:0;12OH (LIPID MAPS LMFA01050039), FA 10:0;10OH (LIPID MAPS LMFA01050033), FA 8:0;8OH (LIPID MAPS LMFA01050023), FA 6:0;6OH (LIPID MAPS LMFA01050015), FA 18:0;18oxo, FA 16:0;16oxo, FA 14:0;14oxo, FA 12:0;12oxo, FA 10:0;10oxo, FA 8:0;8oxo, FA 6:0;6oxo, CoA 20:4(5Z,8Z,11Z,14Z) (LIPID MAPS LMFA07050288), CoA 18:4(3Z,6Z,9Z,12Z) (LIPID MAPS LMFA07050413), CoA 20:5(2E,5Z,8Z,11Z,14Z) (LIPID MAPS LMFA07050410), CoA 20:4(5Z,8Z,11Z,14Z);3OH[S] (LIPID MAPS LMFA07050411), CAR 20:4(5Z,8Z,11Z,14Z) (LIPID MAPS LMFA07070088), CAR 20:5(2E,5Z,8Z,11Z,14Z), CAR 20:4(5Z,8Z,11Z,14Z);3OH[S] (LIPID MAPS LMFA07070036), Arachidonic acid FA 20:4(5Z,8Z,11Z,14Z) (LIPID MAPS LMFA01030001), CoA 20:4(5Z,8Z,11Z,14Z);3oxo (LIPID MAPS LMFA07050412), CoA 16:3(4Z,7Z,10Z) (LIPID MAPS LMFA07050438), CoA 18:4(2E,6Z,9Z,12Z) (LIPID MAPS LMFA07050407), CoA 18:3(6Z,9Z,12Z);3OH[S] (LIPID MAPS LMFA07050408), CAR 18:4(3Z,6Z,9Z,12Z) (LIPID MAPS LMFA07070117), CAR 18:4(2E,6Z,9Z,12Z), CAR 18:3(6Z,9Z,12Z);3OH[S], CoA 18:3(6Z,9Z,12Z);3oxo (LIPID MAPS LMFA07050409), CAR 16:3(4Z,7Z,10Z) (LIPID MAPS LMFA07070118), CoA 16:4(2E,4Z,7Z,10Z) (LIPID MAPS LMFA07050484), CoA 16:3(3E,7Z,10Z) (LIPID MAPS LMFA07050485), CAR 16:4(2E,4Z,7Z,10Z), CAR 16:3(3E,7Z,10Z),
CoA 18:3(6Z,9Z,12Z) (LIPID MAPS LMFA07050322), CAR 18:3(6Z,9Z,12Z) (LIPID MAPS LMFA07070112), gamma-Linolenic acid FA 18:3(6Z,9Z,12Z) (LIPID MAPS LMFA01030141), CoA 20:5(5Z,8Z,11Z,14Z,17Z) (LIPID MAPS LMFA07050122), CAR 22:6(4Z,7Z,10Z,13Z,16Z,19Z) (LIPID MAPS LMFA07070055), CAR 20:5(5Z,8Z,11Z,14Z,17Z), CAR 22:5(7Z,10Z,13Z,16Z,19Z);3OH[S], CoA 22:5(7Z,10Z,13Z,16Z,19Z);3oxo (LIPID MAPS LMFA07050130), CoA 22:6(4Z,7Z,10Z,13Z,16Z,19Z) (LIPID MAPS LMFA07050121), CoA 22:7(2E,4Z,7Z,10Z,13Z,16Z,19Z) (LIPID MAPS LMFA07050171), CoA 22:5(7Z,10Z,13Z,16Z,19Z);3OH[S] (LIPID MAPS LMFA07050444), CAR 22:7(2E,4Z,7Z,10Z,13Z,16Z,19Z), CoA 20:5(5Z,8Z,11Z,14Z,17Z);3OH[S] (LIPID MAPS LMFA07050446), CoA 20:5(5Z,8Z,11Z,14Z,17Z);3oxo (LIPID MAPS LMFA07050447), CAR 20:5(5Z,8Z,11Z,14Z,17Z);3OH[S], CAR 20:6(2E,5Z,8Z,11Z,14Z,17Z), CoA 20:6(2E,5Z,8Z,11Z,14Z,17Z) (LIPID MAPS LMFA07050445), CoA 16:4(4Z,7Z,10Z,13Z) (LIPID MAPS LMFA07050452), CoA 18:5(2E,6Z,9Z,12Z,15Z) (LIPID MAPS LMFA07050449), CoA 18:4(6Z,9Z,12Z,15Z);3OH[S] (LIPID MAPS LMFA07050450), CoA 18:5(3Z,6Z,9Z,12Z,15Z) (LIPID MAPS LMFA07050448), CAR 18:5(3Z,6Z,9Z,12Z,15Z), CAR 18:5(2E,6Z,9Z,12Z,15Z), CAR 18:4(6Z,9Z,12Z,15Z);3OH[S], CoA 18:4(6Z,9Z,12Z,15Z);3oxo (LIPID MAPS LMFA07050451), CoA 14:3(5Z,8Z,11Z) (LIPID MAPS LMFA07050457), CoA 16:5(2E,4Z,7Z,10Z,13Z) (LIPID MAPS LMFA07050453), CoA 16:3(7Z,10Z,13Z);3OH[S] (LIPID MAPS LMFA07050455), CAR 16:4(4Z,7Z,10Z,13Z), CAR 16:5(2E,4Z,7Z,10Z,13Z), CAR 16:3(7Z,10Z,13Z);3OH[S], CoA 16:3(7Z,10Z,13Z);3oxo (LIPID MAPS LMFA07050456), CoA 12:3(3Z,6Z,9Z) (LIPID MAPS LMFA07050461), CoA 14:4(2E,5Z,8Z,11Z) (LIPID MAPS LMFA07050458), CoA 14:3(5Z,8Z,11Z);3OH[S] (LIPID MAPS LMFA07050459), CAR 14:3(5Z,8Z,11Z), CAR 14:4(2E,5Z,8Z,11Z), CAR 14:3(5Z,8Z,11Z);3OH[S], CoA 14:3(5Z,8Z,11Z);3oxo (LIPID MAPS LMFA07050460), CoA 10:2(4Z,7Z) (LIPID MAPS LMFA07050465), CoA 12:3(2E,6Z,9Z) (LIPID MAPS LMFA07050462), CoA 12:2(6Z,9Z);3OH[S] (LIPID MAPS LMFA07050463), CAR 12:3(3Z,6Z,9Z), CAR 12:3(2E,6Z,9Z), CAR 12:2(6Z,9Z);3OH[S], CoA 12:2(6Z,9Z);3oxo (LIPID MAPS LMFA07050464), CoA 8:1(5Z) (LIPID MAPS LMFA07050434), CoA 10:3(2E,4Z,7Z) (LIPID MAPS LMFA07050466), CoA 10:1(7Z);3OH[S] (LIPID MAPS LMFA07050436), CAR 10:2(4Z,7Z), CAR 10:3(2E,4Z,7Z), CAR 10:1(7Z);3OH[S], CoA 10:1(7Z);3oxo (LIPID MAPS LMFA07050435), CoA 6:1(3Z) (LIPID MAPS LMFA07050430), CoA 8:2(2E,5Z) (LIPID MAPS LMFA07050433), CoA 8:1(5Z);3OH[S] (LIPID MAPS LMFA07050432), CAR 8:1(5Z), CAR 8:2(2E,5Z), CAR 8:1(5Z);3OH[S] (LIPID MAPS LMFA07070038), CoA 8:1(5Z);3oxo (LIPID MAPS LMFA07050431), CAR 6:1(3Z), Docosahexaenoic acid FA 22:6(4Z,7Z,10Z,13Z,16Z,19Z) (LIPID MAPS LMFA01030185), CoA 22:6(3E,7Z,10Z,13Z,16Z,19Z) (LIPID MAPS LMFA07050442), CAR 22:6(3E,7Z,10Z,13Z,16Z,19Z), CAR 22:6(2E,7Z,10Z,13Z,16Z,19Z), CoA 22:6(2E,7Z,10Z,13Z,16Z,19Z) (LIPID MAPS LMFA07050443), CoA 16:4(3E,7Z,10Z,13Z) (LIPID MAPS LMFA07050454), CAR 16:4(3E,7Z,10Z,13Z), CAR 16:4(2E,7Z,10Z,13Z), CoA 16:4(2E,7Z,10Z,13Z) (LIPID MAPS LMFA07050428), CoA 10:2(3E,7Z) (LIPID MAPS LMFA07050467),
CAR 10:2(3E,7Z), CAR 10:2(2E,7Z), CoA 10:2(2E,7Z) (LIPID MAPS LMFA07050437), CoA 18:3(9Z,12Z,15Z) (LIPID MAPS LMFA07050286), CoA 16:3(7Z,10Z,13Z) (LIPID MAPS LMFA07050427), CoA 18:4(2E,9Z,12Z,15Z) (LIPID MAPS LMFA07050424), CoA 18:3(9Z,12Z,15Z);3OH[S] (LIPID MAPS LMFA07050425), CAR 18:3(9Z,12Z,15Z), CAR 18:4(2E,9Z,12Z,15Z), CAR 18:3(9Z,12Z,15Z);3OH[S] (LIPID MAPS LMFA07070027), CoA 18:3(9Z,12Z,15Z);3oxo (LIPID MAPS LMFA07050426), CAR 16:3(7Z,10Z,13Z), alpha-Linolenic acid FA 18:3(9Z,12Z,15Z) (LIPID MAPS LMFA01030152), Eicosapentaenoic acid FA 20:5(5Z,8Z,11Z,14Z,17Z) (LIPID MAPS LMFA01030759), CoA 15:0, CoA 13:0, CoA 15:1(2E), CoA 15:0;3OH[S], CAR 15:0, CAR 15:1(2E), CAR 15:0;3OH[S], FA 15:0 (LIPID MAPS LMFA01010015), CoA 15:0;3oxo, CoA 11:0 (LIPID MAPS LMFA07050398), CoA 13:1(2E), CoA 13:0;3OH[S], CAR 13:0, CAR 13:1(2E), CAR 13:0;3OH[S], CoA 13:0;3oxo, CoA 9:0 (LIPID MAPS LMFA07050354), CoA 11:1(2E), CoA 11:0;3OH[S], CAR 11:0 (LIPID MAPS LMFA07070110), CAR 11:1(2E), CAR 11:0;3OH[S], CoA 11:0;3oxo, CoA 9:1(2E), CoA 9:0;3OH[S], CAR 9:0 (LIPID MAPS LMFA07070082), CAR 9:1(2E), CAR 9:0;3OH[S], CoA 9:0;3oxo, CoA 7:0 (LIPID MAPS LMFA07050326), CoA 5:0 (LIPID MAPS LMFA07050362), CoA 7:1(2E), CoA 7:0;3OH[S], CAR 7:0 (LIPID MAPS LMFA07070068), CAR 7:1(2E), CAR 7:0;3OH[S], CoA 7:0;3oxo, CAR 3:0 (LIPID MAPS LMFA07070005), CoA 3:0 (LIPID MAPS LMFA07050364), CoA 5:1(2E) (LIPID MAPS LMFA07050361), CoA 5:0;3OH[S], CAR 5:0 (LIPID MAPS LMFA07070111), CAR 5:1(2E), CAR 5:0;3OH[S], CoA 5:0;3oxo, Isoleucine (HMDB0000172), 3-Methyl-2-oxovaleric acid (HMDB0000491), 2-Methyl-3-hydroxybutyryl-CoA (HMDB0001356), Tiglyl-CoA (LIPID MAPS LMFA07050191), 2-Methylbutyryl-CoA (LIPID MAPS LMFA07050190), 2-Methylacetoacetyl-CoA (LIPID MAPS LMFA07050189), CAR 4:0;2Me;3OH[S], CAR 4:1(2E);2Me (LIPID MAPS LMFA07070108), CAR 4:0;2Me (LIPID MAPS LMFA07070034), CoA 3:1(2E) (LIPID MAPS LMFA07050282), CAR 3:1(2E) (LIPID MAPS LMFA07070104), CoA 3:0;3OH[S] (LIPID MAPS LMFA07050226), CAR 3:0;3OH[S] (LIPID MAPS LMFA07070074), CoA 2:0;2Me;2COOH (LIPID MAPS LMFA07050164), CAR 2:0;2Me;2COOH (LIPID MAPS LMFA07070094), Valine (HMDB0000883), 2-Oxo-isovaleric acid (HMDB0000019), Isobutyryl-CoA (LIPID MAPS LMFA07050331), Methacrylyl-CoA (LIPID MAPS LMFA07050350), 3-Hydroxyisobutyryl-CoA (LIPID MAPS LMFA07050157), 3-Hydroxyisobutyric acid (HMDB0000023), CAR 3:0;2Me (LIPID MAPS LMFA07070075), CAR 3:0;2Me;3OH[S], Methylmalonic semialdehyde (HMDB0002217), Leucine (HMDB0000687), 2-Oxo-isocaproic acid (HMDB0000695), Isovaleryl-CoA (LIPID MAPS LMFA07050336), 3-Methylcrotonyl-CoA (LIPID MAPS LMFA07050232), 3-Methylglutaconyl-CoA (LIPID MAPS LMFA07050388), 3-Hydroxy-3-methylglutaryl-CoA (LIPID MAPS LMFA07050209), Acetoacetic acid (LIPID MAPS LMFA01060003), CAR 4:0;3Me (LIPID MAPS LMFA07070077), CAR 4:1(2E);3Me, CAR 4:1(2E);3Me;4COOH, CAR 4:0;3OH[S];3Me;4COOH, Acetoacetyl-CoA (LIPID MAPS LMFA07050030), CAR 4:0;3oxo, 3-Hydroxyisovaleryl-CoA (LIPID MAPS LMFA07050208),
3-Methylglutaryl-CoA (LIPID MAPS LMFA07050116), CAR 4:0;3Me;3OH[S] (LIPID MAPS LMFA07070041), CAR 4:0;3Me[R];4COOH, 14-Methylhexadecanoic acid (LIPID MAPS LMFA01020011), CoA 16:0;14Me, 14-Methylpentadecanoic acid (LIPID MAPS LMFA01020010), CoA 15:0;14Me, 15-Methylhexadecanoic acid (LIPID MAPS LMFA01020012), CoA 16:0;15Me, CoA 16:0;3Me,7Me,11Me,15Me (LIPID MAPS HMDB0001359), Formyl-CoA (HMDB0003419), Pristanoyl-CoA (LIPID MAPS LMFA07050064), CoA 16:0;3Me,7Me,11Me,15Me;2OH (LIPID MAPS LMFA07050185), Pristanal (LIPID MAPS LMPR0104010012), CAR 16:0;3Me,7Me,11Me,15Me, CAR 16:0;3Me,7Me,11Me,15Me;2OH, Phytanic acid (LIPID MAPS LMPR0104010004), Pristanic acid (LIPID MAPS LMPR0104010022), CoA 13:0;4Me,8Me,12Me (HMDB0060167), CoA 15:1(2E);2Me,6Me,10Me,14Me (LIPID MAPS LMFA07050142), CoA 15:0;2Me,6Me,10Me,14Me;3OH[S] (LIPID MAPS LMFA07050225), CAR 15:0;2Me,6Me,10Me,14Me, CAR 15:1(2E);2Me,6Me,10Me,14Me, CAR 15:0;2Me,6Me,10Me,14Me;3OH[S], CoA 15:0;2Me,6Me,10Me,14Me;3oxo (LIPID MAPS LMFA07050253), CoA 11:0;2Me,6Me,10Me (HMDB0012471), CoA 13:1(2E);4Me,8Me,12Me, CoA 13:0;4Me,8Me,12Me;3OH[S], CAR 13:0;4Me,8Me,12Me, CAR 13:1(2E);4Me,8Me,12Me, CAR 13:0;4Me,8Me,12Me;3OH[S], CoA 13:0;4Me,8Me,12Me;3oxo, CoA 11:1(2E),2Me,6Me,10Me, CoA 11:0;2Me,6Me,10Me;3OH[S], CAR 11:0;2Me,6Me,10Me, CAR 11:1(2E),2Me,6Me,10Me, CAR 11:0;2Me,6Me,10Me;3OH[S], CoA 11:0;2Me,6Me,10Me;3oxo, CoA 9:0;4Me,8Me (HMDB0011604), CoA 7:0;2Me,6Me (HMDB0006258), CoA 9:1(2E);4Me,8Me, CoA 9:0;4Me,8Me;3OH[S], CAR 9:0;4Me,8Me (LIPID MAPS LMFA07070046), CAR 9:1(2E);4Me,8Me, CAR 9:0;4Me,8Me;3OH[S], CoA 9:0;4Me,8Me;3oxo, CAR 7:0;2Me,6Me (LIPID MAPS LMFA07070029), Histidine (HMDB0000177), Proline (HMDB0000162), Glutamine (HMDB0000641), Glutamate (HMDB0000148), Arginine (HMDB0000517), 3-Hydroxybutyryl-CoA (LIPID MAPS LMFA07050212), Crotonyl-CoA (LIPID MAPS LMFA07050307), Glutaryl-CoA (LIPID MAPS LMFA07050324), CAR 4:0;4COOH (LIPID MAPS LMFA07070091), Hydroxylysine (HMDB0000450), Lysine (HMDB0000182), Tryptophan (HMDB0000929), Serine (HMDB0062263), Alanine (HMDB0000161), Glycine (HMDB0000123), Cysteine (HMDB0000574), CoA 2:0;2COOH (LIPID MAPS LMFA07050345), CAR 2:0;2COOH (LIPID MAPS LMFA07070093), CO₂ (HMDB0001967), CoA 6:0;6COOH (LIPID MAPS LMFA07050363), CAR 6:0;6COOH, Methionine (HMDB0000696), Threonine (HMDB0000167), 3-Hydroxybutyric acid (HMDB0000357), (25S)-THC-CoA (LIPID MAPS LMST04030233), Cholic acid (LIPID MAPS LMST04010001), 24-ene-THC-CoA, (24R)-OH-(25R)-THC-CoA (LIPID MAPS LMST04030230), 24-keto-(25R)-THC-CoA (LIPID MAPS LMST01010216), Trihydroxycholestanoic Acid (LIPID MAPS LMST04030001), Cholesterol (LIPID MAPS LMST01010001), CoA 20:2(5Z,13E);[8-12cy5;11OH;9oxo];15OH[S], CoA 18:2(3Z,11E);[6-10cy;9OH;7oxo];13OH[S], CoA 20:3(2E,5Z,13E);[8-12cy5;11OH;9oxo];15OH[S], CoA 20:2(5Z,13E);[8-12cy5;11OH;9oxo];3OH[S],15OH[S], CAR 20:2(5Z,13E);[8-12cy5;11OH;9oxo];15OH[S], CAR 20:3(2E,5Z,13E);[8-12cy5;11OH;9oxo];15OH[S], CAR 20:2(5Z,13E);[8-12cy5;11OH;9oxo];3OH[S],15OH[S], PGE2 (LIPID MAPS LMFA03010003),
CoA 20:2(5Z,13E);[8-12cy5;11OH;9oxo];3oxo;15OH[S], CoA 16:1(9E);[4-8cy;7OH;5oxo];11OH[S], CoA 18:2(2E,11E);[6-10cy,9OH;7oxo];13OH[S], CoA 18:1(11E);[6-10cy,9OH;7oxo];3OH[S],13OH[S], CAR 18:2(3Z,11E);[6-10cy;9OH;7oxo];13OH[S], CAR 18:2(2E,11E);[6-10cy,9OH;7oxo];13OH[S], CAR 18:1(11E);[6-10cy,9OH;7oxo];3OH[S],13OH[S], CoA 18:1(11E);[6-10cy,9OH;7oxo];3oxo;13OH[S], CAR 16:1(9E);[4-8cy;7OH;5oxo];11OH[S], FA 16:1(9E);[4-8cy;7OH;5oxo];11OH[S], (25S)-THC-CoA, Cholyl-CoA (HMDB0001374), (25S)-DHC-CoA (HMDB0060306), Taurochenodeoxycholic acid (HMDB0000951), 24-ene-DHC-CoA, (24R)-OH-(25R)-DHC-CoA (LIPID MAPS LMST04030234), 24-keto-(25R)-DHC-CoA, Chenodeoxycholoyl-CoA (ChEBI 28701)

Linked pathways: Bile acid synthesis WP5176; Leu, Ile, Val metabolism WP4686; Amino acid metabolism WP3925; Citric acid cycle WP78; Mitochondrial long chain fatty acid beta oxidation WP368; Fatty acid omega oxidation WP206; Fatty acid beta oxidation WP143; Metabolism of alpha-linolenic acid WP4586; Ketogenesis and ketolysis WP4742
Notes on components:
- CAR 2:0: Acetyl-L-carnitine
- CoA 16:0: Palmitoyl-CoA
- CAR 18:0: Stearoylcarnitine
- CAR 16:0: L-palmitoylcarnitine
- CAR 18:0;3OH[S]: 3-hydroxyoctadecanoylcarnitine
- CoA 18:0;3oxo: 3-oxostearoyl-CoA
- CoA 18:1(2E): 2E-Octadecenoyl-CoA
- CoA 18:0;3OH[S]: 3S-hydroxystearoyl-CoA
- CoA 16:0;3OH[S]: 3S-hydroxypalmitoyl-CoA
- CoA 16:0;3oxo: 3-oxopalmitoyl-CoA
- CAR 16:1(2E): trans-Hexadec-2-enoyl carnitine
- CoA 16:1(2E): 2E-hexadecenoyl-CoA
- CoA 14:1(2E): 2E-tetradecenoyl-CoA
- CoA 14:0;3OH[S]: 3S-Hydroxymyristoyl-CoA
- CoA 14:0: myristoyl-CoA
- CAR 14:0: O-tetradecanoylcarnitine
- CAR 14:0;3OH[S]: 3-hydroxytetradecanoylcarnitine
- Palmitic acid FA 16:0: Palmitic acid
- Myristic acid FA 14:0: Myristic acid
- CoA 14:0;3oxo: 3-oxo-myristoyl-CoA
- CoA 12:1(2E): 2E-Dodecenoyl-CoA
- CoA 12:0;3OH[S]: 3S-hydroxylauroyl-CoA
- CAR 12:0: Dodecanoylcarnitine
- CAR 12:0;3OH[S]: 3-hydroxydodecanoylcarnitine
- CoA 12:0;3oxo: 3-oxo-lauroyl-CoA
- CoA 10:1(2E): 2E-Decenoyl-CoA
- CoA 10:0;3OH[S]: 3S-hydroxy-decanoyl-CoA
- CAR 10:0: Decanoylcarnitine
- CoA 10:0;3oxo: 3-oxo-decanoyl-CoA
- CoA 8:1(2E): 2E-octanoyl-CoA
- CoA 8:0;3OH[S]: 3S-hydroxy-octanoyl-CoA
- CAR 8:0: O-octanoylcarnitine
- CAR 8:1(2E): 2-octenoyl-L-carnitine
- FA 8:0: Caprilic acid
- CoA 8:0;3oxo: 3-oxo-octanoyl-CoA
- CoA 6:1(2E): 2E-hexenoyl-CoA
- CoA 6:0;3OH[S]: 3S-hydroxyhexanoyl-CoA
- CAR 6:0: Hexanoylcarnitine
- CAR 6:1(2E): 2-Hexenoylcarnitine
- CAR 6:0;3OH[S]: Hydroxyhexanoycarnitine
- CoA 6:0;3oxo: 3-Oxohexanoyl-CoA
- CoA 4:1(2E): 2E-butanoyl-CoA
- CoA 4:0;3OH[S]: 3S-hydroxybutanoyl-CoA
- CAR 4:0: O-butanoyl-carnitine
- CAR 4:1(2E): Butenylcarnitine
- CAR 4:0;3OH[S]: 3-hydroxybutyrylcarnitine
- CoA 4:0;3oxo: Acetoacetyl-CoA
- CoA 16:1(7Z): 7Z-hexadecenoyl-CoA
- CAR 18:1(9Z): O-oleoylcarnitine
- CAR 18:1(9Z);3OH[S]: (9Z)-3-hydroxyoctadecenoylcarnitine
- CoA 18:1(9Z);3oxo: 3-oxo-oleoyl-CoA
- CoA 18:2(2E,9Z): 2E,9Z-octadecadienoyl-CoA
- CoA 18:1(9Z);3OH[S]: 3S-Hydroxy-oleoyl-CoA
- CoA 16:1(7Z);3OH[S]: 3S-Hydroxy-7Z-hexadecenoyl-CoA
- CoA 16:1(7Z);3oxo: 3-oxo-7Z-hexadecenoyl-CoA
- CoA 16:2(2E,7Z): 2E,7Z-hexadacadienoyl-CoA
- CoA 12:1(3Z): 3Z-dodecenoyl-CoA
- CoA 14:2(2E,5Z): 2E,5Z-tetradecadienoyl-CoA
- CoA 14:1(5Z);3OH[S]: 3S-hydroxy-5Z-tetradecadienoyl-CoA
- CoA 14:1(5Z): 5Z-tetradecenoyl-CoA
- CAR 14:1(5Z): cis-5-Tetradecenoylcarnitine
- CoA 14:1(5Z);3oxo: 3-oxo-5Z-tetradecenoyl-CoA
- CoA 18:2 (9Z,12Z): Linoleoyl-CoA
- CoA 16:2(7Z,10Z): 7Z,10Z-hexadecadienoyl-CoA
- CoA 18:3 (2E,9Z,12Z): (2E,9Z,12Z)-octadecatrienoyl-CoA
- CoA 18:2(9Z,12Z);3OH[S]: 3S-hydroxy-9Z,12Z-octadecadienoyl-CoA
- CAR 18:2(9Z,12Z): O-linoleoylcarnitine
- CAR 18:2(9Z,12Z);3OH[S]: 3-hydroxylinoleoylcarnitine
- Linoleic acid FA 18:2(9Z,12Z): Linoleic acid
- CoA 18:2(9Z,12Z);3oxo: (9Z,12Z)-3-oxolinoleoyl-CoA
- CoA 14:2(5Z,8Z): 5Z,8Z-tetradecadienoyl-CoA
- CoA 16:3(2E,7Z,10Z): 2E,7Z,10Z-hexadecatrienoyl-CoA
- CoA 16:2(7Z,10Z);3OH[S]: 3S-hydroxy-7Z,10Z-hexadecadienoyl-CoA
- CAR 16:2(7Z,10Z): (7Z,10Z)-hexadecadienoylcarnitine
- CoA 16:2(7Z,10Z);3oxo: 3-oxo-7Z,10Z-hexadecadienoyl-CoA
- CoA 12:2(3Z,6Z): 3Z,6Z-dodecadienoyl-CoA
- CoA 14:3(2E,5Z,8Z): 2E,5Z,8Z-tetradecatrienoyl-CoA
- CoA 14:2(5Z,8Z);3OH[S]: 3S-hydroxy-5Z,8Z-tetradecadienoyl-CoA
- CAR 14:2(5Z,8Z): (5Z,8Z)-tetradecadienoylcarnitine
- CAR 14:2(5Z,8Z);3OH[S]: (5Z,8Z)-3-hydroxytetradecadienoylcarnitine
- CoA 14:2(5Z,8Z);3oxo: 3-oxo-5Z,8Z-tetradecadienoyl-CoA
- CoA 10:1(4Z): 4Z-decenoyl-CoA
- CoA 12:2(2E,6Z): 2E,6Z-dodecadienoyl-CoA
- CoA 12:1(6Z);3OH[S]: 3S-Hydroxy-6Z-dodecenoyl-CoA
- CoA 12:1(6Z);3oxo: 3-oxo-6Z-dodecenoyl-CoA
- CoA 10:2(2E,4Z): 2E,4Z-decadienoyl-CoA
- CoA 10:1(3E): 3E-decenoyl-CoA
- CAR 10:1(4Z): (4Z)-decenoylcarnitine
- CAR 10:2(2E,4Z): (2E,4Z)-decadienoylcarnitine
- CoA 16:1(9Z): 9-palmitoleoyl-CoA
- CoA 14:1(7Z): 7Z-tetradecenoyl-CoA
- CoA 16:2(2E,9Z): 2E-9Z-hexadecadienoyl-CoA
- CoA 16:1(9Z);3OH[S]: 3S-Hydroxy-9Z-hexadecenoyl-CoA
- CAR 16:1(9Z): O-palmitoleoylcarnitine
- CAR 16:1(9Z);3OH[S]: 3-hydroxypalmitoleoylcarnitine
- CoA 16:1(9Z);3oxo: 3-oxo-9Z-hexadecenoyl-CoA
- CoA 12:1(5Z): 5Z-dodecenoyl-CoA
- CoA 14:2(2E,7Z): 2E,7Z-tetradecadienoyl-CoA
- CoA 14:1(7Z);3OH[S]: 3S-hydroxy-7Z-tetradecadienoyl-CoA
- CoA 14:1(7Z);3oxo: 3-oxo-7Z-tetradecadienoyl-CoA
- CoA 10:1(3Z): 3Z-decenoyl-CoA
- CoA 12:2(2E,5Z): 2E,5Z-dodecadienoyl-CoA
- CoA 12:1(5Z);3OH[S]: 3S-Hydroxy-5Z-dodecenoyl-CoA
- CoA 12:1(5Z);3oxo: 3-oxo-5Z-dodecenoyl-CoA
- Palmitoleic acid FA 16:1(9Z): 9Z-palmitoleic acid
- CAR 17:0;17COOH: O-(17-carboxyheptadecanoyl)carnitine
- CAR 15:0;15COOH: hexadecanedioic acid mono-L-carnitine ester
- CAR 13:0;13COOH: O-(13-carboxytridecanoyl)carnitine
- CAR 11:0;11COOH: O-(11-carboxyundecanoyl)carnitine
- CAR 9:0;9COOH: O-sebacoylcarnitine
- CAR 5:0;5COOH: O-adipoylcarnitine
- CAR 5:1(2E);5COOH: (2E)-hexenedioylcarnitine
- CAR 3:0;3COOH: O-succinylcarnitine
- FA 17:0;17COOH: Octadecanedioic acid
- FA 13:0;13COOH: Tetradecanedioic acid
- FA 11:0;11COOH: Dodecanedioic acid
- FA 18:0;18OH: 18-hydroxy stearic acid
- FA 16:0;16OH: Juniperic acid
- FA 14:0;14OH: omega-hydroxy myristic acid
- FA 10:0;10OH: 10-hydroxy capric acid
- FA 8:0;8OH: 8-hydroxy caprylic acid
- FA 6:0;6OH: 6-hydroxy caproic acid
- CoA 20:4(5Z,8Z,11Z,14Z): Arachidonyl-CoA
- CoA 18:4(3Z,6Z,9Z,12Z): 3Z,6Z,9Z,12Z-octadecatetraenoyl-CoA
- CoA 20:5(2E,5Z,8Z,11Z,14Z): 2E,5Z,8Z,11Z,14Z-eicosapentaenoyl-CoA
- CoA 20:4(5Z,8Z,11Z,14Z);3OH[S]: 3S-Hydroxy-arachidonoyl-CoA
- CAR 20:4(5Z,8Z,11Z,14Z): O-arachidonoylcarnitine
- CAR 20:4(5Z,8Z,11Z,14Z);3OH[S]: 3-hydroxyarachidonoylcarnitine
- Arachidonic acid FA 20:4(5Z,8Z,11Z,14Z): Arachidonic acid
- CoA 20:4(5Z,8Z,11Z,14Z);3oxo: 3-oxo-arachidonoyl-CoA
- CoA 16:3(4Z,7Z,10Z): 4Z,7Z,10Z-hexadecatrienoyl-CoA
- CoA 18:4(2E,6Z,9Z,12Z): 2E,6Z,9Z,12Z-octadecatetraenoyl-CoA
- CoA 18:3(6Z,9Z,12Z);3OH[S]: 3S-hydroxy-gamma-linoleoyl-CoA
- CoA 18:3(6Z,9Z,12Z);3oxo: 3-oxo-gamma-linoleoyl-CoA
- CoA 16:4(2E,4Z,7Z,10Z): 2E,4Z,7Z,10Z-hexadecatetraenoyl-CoA
- CoA 16:3(3E,7Z,10Z): 3E,7Z,10Z-hexadecatrienoyl-CoA
- CoA 18:3(6Z,9Z,12Z): gamma-linolenoyl-CoA
- CAR 18:3(6Z,9Z,12Z): Gamma-linolenyl carnitine
- gamma-Linolenic acid FA 18:3(6Z,9Z,12Z): gamma-Linolenic acid
- CoA 20:5(5Z,8Z,11Z,14Z,17Z): 5Z,8Z,11Z,14Z,17Z-eicosapentaenoyl-CoA
- CAR 22:6(4Z,7Z,10Z,13Z,16Z,19Z): Cervonyl carnitine
- CoA 22:5(7Z,10Z,13Z,16Z,19Z);3oxo: 3-oxo-7Z,10Z,13Z,16Z,19Z-docosapentaenoyl-CoA
- CoA 22:6(4Z,7Z,10Z,13Z,16Z,19Z): docosahexaenoyl-CoA
- CoA 22:7(2E,4Z,7Z,10Z,13Z,16Z,19Z): 2E,4E,7Z,10Z,13Z,16Z,19Z-Docosaheptaenoyl-CoA
- CoA 22:5(7Z,10Z,13Z,16Z,19Z);3OH[S]: 3S-hydroxy-7Z,10Z,13Z,16Z,19Z-docosapentaenoyl-CoA
- CoA 20:5(5Z,8Z,11Z,14Z,17Z);3OH[S]: 3S-Hydroxy-5Z,8Z,11Z,14Z,17Z-eicosapentaenoyl-CoA
- CoA 20:5(5Z,8Z,11Z,14Z,17Z);3oxo: 3-oxo-Hydroxy-5Z,8Z,11Z,14Z,17Z-eicosapentaenoyl-CoA
- CoA 20:6(2E,5Z,8Z,11Z,14Z,17Z): 2E,5Z,8Z,11Z,14Z,17Z-eicosahexaenoyl-CoA
- CoA 16:4(4Z,7Z,10Z,13Z): 4Z,7Z,10Z,13Z-hexadecatetraenoyl-CoA
- CoA 18:5(2E,6Z,9Z,12Z,15Z): 2E,6Z,9Z,12Z,15Z-octadecapentaenoyl-CoA
- CoA 18:4(6Z,9Z,12Z,15Z);3OH[S]: 3S-Hydroxy-6Z,9Z,12Z,15Z-octadecatetraenoyl-CoA
- CoA 18:5(3Z,6Z,9Z,12Z,15Z): 3Z,6Z,9Z,12Z,15Z-octadecapentaenoyl-CoA
- CoA 18:4(6Z,9Z,12Z,15Z);3oxo: 3-oxo-6Z,9Z,12Z,15Z-octadecatetraenoyl-CoA
- CoA 14:3(5Z,8Z,11Z): 5Z,8Z,11Z-tetradecatrienoyl-CoA
- CoA 16:5(2E,4Z,7Z,10Z,13Z): 2E,4Z,7Z,10Z,13Z-hexadecapentaenoyl-CoA
- CoA 16:3(7Z,10Z,13Z);3OH[S]: 3S-Hydroxy-7Z,10Z,13Z-hexadecatrienoyl-CoA
- CoA 16:3(7Z,10Z,13Z);3oxo: 3oxo-7Z,10Z,13Z-hexadecatrienoyl-CoA
- CoA 12:3(3Z,6Z,9Z): 3Z,6Z,9Z-dodecatrienoyl-CoA
- CoA 14:4(2E,5Z,8Z,11Z): 2E,5Z,8Z,11Z-tetradecatetraenoyl-CoA
- CoA 14:3(5Z,8Z,11Z);3OH[S]: 3S-Hydroxy-5Z,8Z,11Z-tetradecatrienoyl-CoA
- CoA 14:3(5Z,8Z,11Z);3oxo: 3-oxo-5Z,8Z,11Z-tetradecatrienoyl-CoA
- CoA 10:2(4Z,7Z): 4Z,7Z-decadienoyl-CoA
- CoA 12:3(2E,6Z,9Z): 2E,6Z,9Z-dodecatrienoyl-CoA
- CoA 12:2(6Z,9Z);3OH[S]: 3S-Hydroxy-dodecadienoyl-CoA
- CoA 12:2(6Z,9Z);3oxo: 3-oxo-dodecadienoyl-CoA
- CoA 8:1(5Z): 5Z-octenoyl-CoA
- CoA 10:3(2E,4Z,7Z): 2E,4Z,7Z-decatrienoyl-CoA
- CoA 10:1(7Z);3OH[S]: 3S-Hydroxy-7Z-decenoyl-CoA
- CoA 10:1(7Z);3oxo: 3-oxo-7Z-decenoyl-CoA
- CoA 6:1(3Z): 3Z-hexenoyl-CoA
- CoA 8:2(2E,5Z): 2E,5Z-octadienoyl-CoA
- CoA 8:1(5Z);3OH[S]: 3S-Hydroxy-5Z-octenoyl-CoA
- CAR 8:1(5Z);3OH[S]: 3-hydroxy-cis-5-octenoylcarnitine
- CoA 8:1(5Z);3oxo: 3-oxo-5Z-octenoyl-CoA
- Docosahexaenoic acid FA 22:6(4Z,7Z,10Z,13Z,16Z,19Z): Docosahexaenoic acid
- CoA 22:6(3E,7Z,10Z,13Z,16Z,19Z): 3E,7Z,10Z,13Z,16Z,19Z-docosahexaenoyl-CoA
- CoA 22:6(2E,7Z,10Z,13Z,16Z,19Z): 2E,7Z,10Z,13Z,16Z,19Z-docosahexaenoyl-CoA
- CoA 16:4(3E,7Z,10Z,13Z): 3E,7Z,10Z,13Z-hexadecatetraenoyl-CoA
- CoA 16:4(2E,7Z,10Z,13Z): 2E,7Z,10Z,13Z-hexadecatetraenoyl-CoA
- CoA 10:2(3E,7Z): 3E,7Z-decadienoyl-CoA
- CoA 10:2(2E,7Z): 2E,7Z-decadienoyl-CoA
- CoA 18:3(9Z,12Z,15Z): 9Z,12Z,15Z-octadecatrienoyl-CoA
- CoA 16:3(7Z,10Z,13Z): 7Z,10Z,13Z-hexadecatrienoyl-CoA
- CoA 18:4(2E,9Z,12Z,15Z): 2E,9Z,12Z,15Z-octadecatetraenoyl-CoA
- CoA 18:3(9Z,12Z,15Z);3OH[S]: 3S-hydroxy-9Z,12Z,15Z-octadecatrienoyl-CoA
- CAR 18:3(9Z,12Z,15Z);3OH[S]: (9Z,12Z,15Z)-3-hydroxyoctadecatrienoylcarnitine
- CoA 18:3(9Z,12Z,15Z);3oxo: 3-oxo-9Z,12Z,15Z-octadecatrienoyl-CoA
- alpha-Linolenic acid FA 18:3(9Z,12Z,15Z): alpha-Linolenic acid
- Eicosapentaenoic acid FA 20:5(5Z,8Z,11Z,14Z,17Z): 5Z,8Z,11Z,14Z,17Z-eicosapentaenoic acid
- FA 15:0: Pentadecylic acid
- CoA 11:0: Undecanoyl-CoA
- CAR 11:0: Undecanoylcarnitine
- CAR 9:0: Nonanoylcarnitine
- CoA 5:0: pentanoyl-CoA
- CAR 7:0: Heptanoylcarnitine
- CAR 3:0: O-propanoyl-carnitine
- CoA 3:0: Propionyl-CoA
- CoA 5:1(2E): pent-2-enoyl-CoA
- CAR 5:0: Valerylcarnitine
- 3-Methyl-2-oxovaleric acid: 3-Methyl-2-oxovaleric acid
- 2-Methyl-3-hydroxybutyryl-CoA: 2-Methyl-3-hydroxybutyryl-CoA
- 2-Methylbutyryl-CoA: 2-methylbutanoyl-CoA
- 2-Methylacetoacetyl-CoA: 2-Methylacetoacetyl-CoA
- CAR 4:1(2E);2Me: Tiglylcarnitine
- CAR 4:0;2Me: 2-Methylbutyroylcarnitine
- CAR 3:1(2E): Propenoylcarnitine
- CoA 3:0;3OH[S]: 3-hydroxypropionyl-CoA
- CAR 3:0;3OH[S]: Hydroxypropionylcarnitine
- CoA 2:0;2Me;2COOH: (S)-methylmalonyl-CoA
- CAR 2:0;2Me;2COOH: Methylmalonylcarnitine
- 2-Oxo-isovaleric acid: alpha-Ketoisovaleric acid
- Isobutyryl-CoA: Isobutyryl-CoA
- Methacrylyl-CoA: Methacrylyl-CoA
- 3-Hydroxyisobutyryl-CoA: (S)-3-hydroxyisobutyryl-CoA
- 3-Hydroxyisobutyric acid: (S)-3-Hydroxyisobutyric acid
- CAR 3:0;2Me: Isobutyryl-L-carnitine
- Methylmalonic semialdehyde: (S)-Methylmalonic acid semialdehyde
- Isovaleryl-CoA: Isovaleryl-CoA
- 3-Methylcrotonyl-CoA: 3-methyl-2-butenoyl-CoA
- 3-Methylglutaconyl-CoA: trans-3-methylglutaconyl-CoA
- 3-Hydroxy-3-methylglutaryl-CoA: 3-hydroxy-3-methylglutaryl-CoA
- Acetoacetic acid: Acetoacetic acid
- CAR 4:0;3Me: Isovaleryl-L-carnitine
- Acetoacetyl-CoA: Acetoacetyl-CoA
- 3-Hydroxyisovaleryl-CoA: 3-hydroxy-3-methylbutyl-CoA
- 3-Methylglutaryl-CoA: (3S)-3-hydroxy-3-methylglutaryl-CoA
- CAR 4:0;3Me;3OH[S]: 3-hydroxyisovalerylcarnitine
- 14-Methylhexadecanoic acid: Anteisoheptadecanoic acid
- 14-Methylpentadecanoic acid: Isopalmitic acid
- 15-Methylhexadecanoic acid: Isoheptadecanoic acid
- CoA 16:0;3Me,7Me,11Me,15Me: Phytanoyl-CoA
- Pristanoyl-CoA: 2S-Pristanoyl-CoA
- CoA 16:0;3Me,7Me,11Me,15Me;2OH: 2-Hydroxyphytanoyl-CoA
- Phytanic acid: Phytanic acid
- Pristanic acid: Pristanic acid
- CoA 13:0;4Me,8Me,12Me: 4,8,12-Trimethyltridecanoyl-CoA
- CoA 15:1(2E);2Me,6Me,10Me,14Me: (E)-2,3-didehydropristanoyl-CoA
- CoA 15:0;2Me,6Me,10Me,14Me;3OH[S]: 3-hydroxypristanoyl-CoA
- CoA 15:0;2Me,6Me,10Me,14Me;3oxo: 3-oxopristanoyl-CoA
- CoA 11:0;2Me,6Me,10Me: (2S,6R,10R)-Trimethyl-hendecanoyl-CoA
- CoA 9:0;4Me,8Me: 4,8-Dimethylnonanoyl-CoA
- CoA 7:0;2Me,6Me: 2,6-Dimethylheptanoyl-CoA
- CAR 9:0;4Me,8Me: 4,8 dimethylnonanoyl carnitine
- CAR 7:0;2Me,6Me: 2,6 dimethylheptanoyl carnitine
- 3-Hydroxybutyryl-CoA: 3-hydroxybutyryl-CoA
- Crotonyl-CoA: Crotonoyl-CoA
- CAR 4:0;4COOH: Glutarylcarnitine
- Hydroxylysine: Hydroxylysine
- CAR 2:0;2COOH: Malonylcarnitine
- CO₂: Carbon dioxide
- 3-Hydroxybutyric acid: 3-Hydroxybutyric acid
- (25S)-THC-CoA: (25S)-3alpha,7alpha,12alpha-trihydroxy-5beta-cholestanoyl-CoA
- 24-ene-THC-CoA: 3alpha,7alpha,12alpha-trihydroxy-5beta-cholest-24-en-26-oyl-CoA
- (24R)-OH-(25R)-THC-CoA: (24R,25R)-3alpha,7alpha,12alpha,24-tetrahydroxy-5beta-cholestan-26-oyl-CoA
- 24-keto-(25R)-THC-CoA: 3alpha,7alpha,12alpha-trihydroxy-24-oxo-5beta-cholestan-26-oyl-CoA
- Trihydroxycholestanoic Acid: 3α,7α,12α-trihydroxy-5β-cholestan-26-oic acid
- (25S)-DHC-CoA: (25S)-3alpha,7alpha-Dihydroxy-5beta-cholestanoyl-CoA
- Taurochenodeoxycholic acid: taurochenodeoxycholic acid
- 24-ene-DHC-CoA: 3alpha,7alpha-dihydroxy-5beta-cholest-24-enoyl-CoA
- (24R)-OH-(25R)-DHC-CoA: 3alpha,7alpha,24-trihydroxy-5beta-cholestan-26-oyl-CoA
- 24-keto-(25R)-DHC-CoA: 3alpha,7alpha-dihydroxy-24-oxo-5beta-cholestan-26-oyl-CoA
- Dihydroxycholestanoic Acid: 3alpha,7alpha-Dihydroxy-5beta-cholestan-26-oic acid
- Chenodeoxycholoyl-CoA: chenodeoxycholoyl-CoA
Literature for components:
- CAR 18:0: PMID 33037133
References:
- . DOI 10.1038/s41589-018-0132-2
- McGarry JD et al. (1997) The mitochondrial carnitine palmitoyltransferase system. From concept to molecular analysis. Eur J Biochem. PMID 9063439
- . DOI 10.1016/j.bbadis.2013.02.012
- . DOI 10.1016/j.bbadis.2020.165720
- . DOI 10.1074/jbc.M403484200
- . PMID 35710135
- . DOI 10.1074/jbc.M212356200
- . PMID 33037133
- . DOI 10.1016/j.metabol.2011.11.009
- . DOI 10.1038/nchembio.420
- . DOI 10.1002/jmd2.12118
- Ferdinandusse S et al. (1999) Molecular cloning and expression of human carnitine octanoyltransferase: evidence for its role in the peroxisomal beta-oxidation of branched-chain fatty acids. Biochem Biophys Res Commun. PMID 10486279
- . DOI 10.1113/jphysiol.2006.125799
- . DOI 10.1016/j.bbamcr.2006.09.001
- . PMID 35404045
- Pereyra AS et al. (2017) Loss of cardiac carnitine palmitoyltransferase 2 results in rapamycin-resistant, acetylation-independent hypertrophy. J Biol Chem. PMID 28916721
- . DOI 10.1016/S0163-7827(01)00011-X
- . DOI 10.1074/jbc.M409894200
- . DOI 10.1172/JCI112446
- . DOI 10.1124/pharmrev.121.000408